Ortholog: dynein axonemal assembly factor 4
KEGG ortholog K19758
Symbol: DNAAF4, DYX1C1

[Diseases]
* Primary ciliary dyskinesia (H00564)
* Dyslexia (H01899)

[Functional classification]
* KEGG Orthology (KO) > Brite Hierarchies > Protein families: signaling and cellular processes > Cilium and associated proteins
* KEGG Orthology (KO) > Brite Hierarchies > Protein families: signaling and cellular processes > Cytoskeleton proteins
* Cilium and associated proteins > Motile cilia and associated proteins > Dynein assembly factors
* Cytoskeleton proteins > Eukaryotic cytoskeleton proteins > Microtubules > Tubulin-binding proteins > Dyneins > Dynein-related proteins

[Genes in model organisms]
* Homo sapiens (human): DNAAF4
* Mus musculus (house mouse): Dnaaf4
* Drosophila melanogaster (fruit fly): Dnaaf4
* Rattus norvegicus (rat): Dnaaf4
* Danio rerio (zebrafish): dnaaf4

[References]
* Tarkar A et al. DYX1C1 is required for axonemal dynein assembly and ciliary motility. Nat Genet 45:995-1003 (2013) doi:10.1038/ng.2707
